A compound

[Properties]
  Formula: C32H48O10
  Exact mass: 592.3247
  Mol weight: 592.72

[Classification]
  Natural toxins > Cyanotoxins > Alkaloids > Aplysiatoxins

Name of this compound: Debromoaplysiatoxin
KEGG compound C05148

[Cross-references]
  CAS: 52423-28-6
  PubChem: 7566
  KNApSAcK: C00046713
  NIKKAJI: J10.963K
